Organism: Escherichia coli O9:H4 (strain HS)

Sub-pathway: sn-glycerol 3-phosphate from glycerol
Step 1 of 1: Glycerol kinase, gene glpK (EcHS_A4157), UniProt A8A731, EC 2.7.1.30
  glycerol + ATP = sn-glycerol 3-phosphate + ADP + H(+) [RHEA:21644]
  Regulation: Activity of this regulatory enzyme is affected by several metabolites. Allosterically and non-competitively inhibited by fructose 1,6-bisphosphate (FBP) and unphosphorylated phosphocarrier protein EIIA-Glc (III-Glc), an integral component of the bacterial phosphotransferase (PTS) system.
  Evidence for the pathway: by sequence model

Sub-pathway: glycerone phosphate from sn-glycerol 3-phosphate (anaerobic route)
Step 1 of 1: Anaerobic glycerol-3-phosphate dehydrogenase subunit B, gene glpB (EcHS_A2383), UniProt A8A2A7, EC 1.1.5.3
  a quinone + sn-glycerol 3-phosphate = dihydroxyacetone phosphate + a quinol [RHEA:18977]
  Cofactors: FMN
  Evidence for the pathway: by sequence model

Pathway: glycerol degradation via glycerol kinase pathway (polyol metabolism) in Escherichia coli O9:H4 (strain HS).
